EC 3.1.1.8: cholinesterase (BRENDA) (part 19 of 26)
Reaction: an acylcholine + H2O = choline + a carboxylate

Specific activity:
- Vmax; Drosophila melanogaster, Oryctolagus cuniculus, Columba livia, Nippostrongylus brasiliensis, Todarodes pacificus, Musca domestica, Helicoverpa armigera, Triatoma infestans, Locusta migratoria migratorioides, Schizaphis graminum, Berryteuthis magister, Acyrthosiphon pisum, Neogale vison, Delia floralis, Delia antiqua, Coccinella septempunctata, Berryteuthis anonychus, Gonatus kamtschaticus, Eogonatus tinro, Gonatopsis borealis [Rozengart 2008]
- activity in White Landrace pig and Goettingen minipig plasma, overview; Sus scrofa [Worek 2008]
- plasma BuChE before and after sarin inhalation exposure of untreated rats and animals pretreated with horse BuChE; Rattus norvegicus, Equus caballus [Bajgar 2007]
- 0.0011 µmol/min/mg (BChE activity in colon cancer); Homo sapiens [Montenegro 2008]
- 0.0026 µmol/min/mg (BChE activity in kidney); Homo sapiens [Montenegro 2008]
- 0.003 µmol/min/mg (BChE activity in colon); Homo sapiens [Montenegro 2008]
- 0.004 µmol/min/mg (substrate butyrylthiocholine); Eisenia andrei [Caselli 2006a]
- 0.004 µmol/min/mg (substrate butyrylthiocholine iodide); Eisenia andrei [Caselli 2006b]
- 0.00595 µmol/min/mg (crude enzyme, pH 7.4, temperature not specified in the publication); Gambusia yucatana [Rodriguez-Fuentes 2016]
- 0.01 µmol/min/mg (homogenate from frozen worms, using butyrylthiocholine as substrate, in 0.1 M phosphate buffer, pH 7.5, at 30°C); Lumbriculus variegatus [Chuiko 2011]
- 0.0109 µmol/min/mg (homogenate from frozen worms, using acetyl-beta-metylthiocholine as substrate, in 0.1 M phosphate buffer, pH 7.5, at 30°C); Lumbriculus variegatus [Chuiko 2011]
- 0.0117 µmol/min/mg (homogenate from frozen worms, using propionylthiocholine as substrate, in 0.1 M phosphate buffer, pH 7.5, at 30°C); Lumbriculus variegatus [Chuiko 2011]
- 0.0144 µmol/min/mg (homogenate from frozen worms, using acetylthiocholine as substrate, in 0.1 M phosphate buffer, pH 7.5, at 30°C); Lumbriculus variegatus [Chuiko 2011]
- 0.0291 µmol/min/mg (BChE activity in blood serum); Homo sapiens [Montenegro 2008]
- 0.0425 µmol/min/mg (substrate acetylthiocholine); Eisenia andrei [Caselli 2006a]
- 0.0425 µmol/min/mg (substrate acetylthiocholine iodide); Eisenia andrei [Caselli 2006b]
- 0.0498 µmol/min/mg (substrate propionylthiocholine); Eisenia andrei [Caselli 2006a]
- 0.0498 µmol/min/mg (substrate propionylthiocholine iodide); Eisenia andrei [Caselli 2006b]
- 0.0731 µmol/min/mg (homogenate from live worms, using butyrylthiocholine as substrate, in 0.1 M phosphate buffer, pH 7.5, at 30°C); Lumbriculus variegatus [Chuiko 2011]
- 0.0736 µmol/min/mg (homogenate from live worms, using acetyl-beta-metylthiocholine as substrate, in 0.1 M phosphate buffer, pH 7.5, at 30°C); Lumbriculus variegatus [Chuiko 2011]
- 0.079 µmol/min/mg (homogenate from live worms, using propionylthiocholine as substrate, in 0.1 M phosphate buffer, pH 7.5, at 30°C); Lumbriculus variegatus [Chuiko 2011]
- 0.092 µmol/min/mg (crude whole body enzyme extract); Aporrectodea caliginosa [Rault 2007]
- 0.096 µmol/min/mg (acetylcholine); Vigna radiata var. radiata [Riov 1973]
- 0.096 µmol/min/mg (crude whole body enzyme extract); Aporrectodea nocturna [Rault 2007]
- 0.0987 µmol/min/mg (homogenate from live worms, using acetylthiocholine as substrate, in 0.1 M phosphate buffer, pH 7.5, at 30°C); Lumbriculus variegatus [Chuiko 2011]
- 0.106 µmol/min/mg (crude whole body enzyme extract); Aporrectodea rosea [Rault 2007]
- 0.209 µmol/min/mg (crude whole body enzyme extract); Lumbricus terrestris [Rault 2007]
- 0.26 µmol/min/mg (crude whole body enzyme extract); Lumbricus castaneus [Rault 2007]
- 115 µmol/min/mg; Homo sapiens [Weingand-Ziade 2001]
- 2.6 µmol/min/mg (substrate butyrylthiocholine, pH 8.0, 25°C); Diopatra neapolitana [Mennillo 2017]
- 260 µmol/min/mg (purified recombinant enzyme, pH 7.4, 25°C); Homo sapiens [Alkanaimsh 2019]
- 3.5 µmol/min/mg; Equus caballus [Zdrazilova 2006]
- 360-650 µmol/min/mg (purified native enzyme from milk, pH 8.0, 22°C); Sus scrofa [Saxena 2018]
- 4612 µmol/min/mg; Rattus norvegicus [Yildiz 2004]
- 61.35 µmol/min/mg (butyrylthiocholine); Columba livia, Alectoris rufa [Khattab 1993]
- 630 µmol/min/mg (purified recombinant truncated enzyme, pH 7.0, 25°C); Homo sapiens [Lockridge 2018]
- 64.1 µmol/min/mg (substrate propionylthiocholine, pH 8.0, 25°C); Diopatra neapolitana [Mennillo 2017]
- 685 µmol/min/mg (purified enzyme from plasma); Homo sapiens [Saxena 2008]
- 760 µmol/min/mg (purified enzyme from Cohn Fraction IV-4); Homo sapiens [Saxena 2008]
- 9.2 µmol/min/mg; Equus caballus [Zhukovskii 2003]
- 97 µmol/min/mg (benzoylcholine); Homo sapiens [Lockridge 1978]

Function:
- Djche1 and Djche2 enzyme structure homology modelling using Torpedo californica AChE as the template (PDB IDs 2cek and 2w6c, respectively); Dugesia japonica [Hagstrom 2018]
- analysis of the catalytic mechanism, especially the difference in the active sites of BChE (PDB ID 1P0M) and AChE (PDB ID 1B41). Usage of BChE-FP, molecular probe specific to butyrylcholinesterase, shows good properties: it exhibits good specificity and can discriminate BChE from AChE, shows about 275fold fluorescence intensity enhancement in pure aqueous solution, and shows about 100fold greater binding affinity towards BChE than and comparable catalytic efficiency to the widely used substrate acetylthiocholine iodide; Homo sapiens [Yang 2017]
- catalysis takes place in a 20-A deep active site gorge and involves a catalytic triad of serine, histidine, and glutamate residues located near the bottom of the gorge, denoted the acylation or A-site. The region near the rim of the gorge has been denoted the peripheral site or P-site; Homo sapiens [Meirer 2016]
- cholinesterase does not ungergo disease-related modification in the primary structure during Alzheimer's disease; Homo sapiens [Darvesh 2010]
- construction of Hupresin affinity resin by coupling the huprine (inhibitor) ligand to Sepharose 4B via a 10-atom spacer between the Sepharose beads and the ligand. The spacer extends the ligand out of the Sepharose backbone, making room for the BChE protein to interact with the ligand. Hupresin compared to procainamide affinity gel for purifying BChE, method evaluation, overview. Hupresin is superior to procainamide-resin for purification of BChE, but is not suitable for purifying native acetylcholinesterase, AChE (EC 3.1.1.7), because Hupresin binds AChE so tightly that AChE is not released with buffers, but is desorbed with denaturing solvents such as 50% acetonitrile or 1% trifluoroacetic acid. Procainamide-Sepharose will continue to be useful for purification of AChE; Homo sapiens [Lockridge 2018]
- enzyme homology modeling, molecular modeling, overview; Equus caballus [Liu 2017]
- enzyme structure homology modelling, molecular dynamics simulations on the structures of enzyme-substrate complexes using the crystal structures of AChE (PDB ID 1B41), and BChE (PDB IDs 2XQF and 1P0P), molecular docking, overview. The positively charged amino-group of the substrates (heroin and 6-monoacetylmorphine) is placed in the choline-binding site near Trp82 in BChE and CocH1 or Trp86 in AChE. The binding models of heroin and 6-monoacetylmorphine in the corresponding enzyme-substrate complexes are optimized by performing the energy minimization; Homo sapiens [Kim 2018]
- enzyme-ligand docking study, overview; Homo sapiens [Altaf 2018]
- molecular dynamics modeling, homology structure modelling using diethylphosphorylated wild-type human BChE structure, PDB ID 1XLW, structure comparisons, overview. BChE protein has the catalytic triad residues Ser198, Glu325, His438, the choline binding site Trp82, the peripheral site residues Asp70, Tyr332, and the acyl binding pocket Leu286, Val288, Trp231. The oxyanion hole residue is Ser117 in BoBChE; Bos taurus [Dafferner 2017]
- structure and activity comparisons of Oryzsa sativa and Homo sapiens enzymes, overview; Oryza sativa [Corbin 2018]
- the concentration of active sites in PoBChE is determined by titration with 7-(O,O-diethyl-phosphinyloxy)-1-methylquinolinium methylsulfate (DEPQ); Sus scrofa [Saxena 2018]
- evolution (as one of the most ancient true cholinesterases, DjChE provides insight into the evolution of a hybrid enzyme before the separation into distinct AChE and BChE enzymes found in higher vertebrates); Dugesia japonica [Hagstrom 2017]
- malfunction (DjChE inhibition affects planarian behavior, inhibitors delay the reaction of planarians to heat stress. Simultaneous knockdown of both Djche genes by RNAi similarly results in a delayed heat stress response. Chemical inhibition of DjChE activity increases the worms' ability to adhere to a substrate. But increased substrate adhesion is not observed in Djche1/Djche2 (RNAi) animals or in inhibitor-treated day 11 regenerates, suggesting this phenotype may be modulated by other mechanisms besides ChE inhibition); Dugesia japonica [Hagstrom 2018]
- malfunction (compound C547 and pyridostigmine show efficiency to reduce muscle weakness symptoms and ability to activate contractions of urinary bladder in a rat model of autoimmune myasthenia gravis (MG). At a dose effectively reducing MG symptoms, C547 does not affect activity of rat urinary bladder, while at equipotent dose, pyridostigmine causes a significant increase in tonus and force of spontaneous contractions of bladder wall); Homo sapiens [Petrov 2018]
- physiological function (BChE is implicated in lipid metabolism and various human diseases such as liver damage, diabetes, Alzheimer's disease (AD) and liver metastasis. BChE is also responsible for detoxifying xenobiotics such as organophosphates and cocaine, and its engineered mutants have drawn a great deal of interest as detoxifying therapeutics. Thus, the quantification of BChE activity and its inhibition are highly important in drug discovery and clinical diagnostics); Homo sapiens [Yang 2017]
- physiological function (PoBChE hydrolyzes acetylthiocholine slightly faster than butyrylthiocholine, but is sensitive to BChE-specific inhibitors); Sus scrofa [Saxena 2018]
- physiological function (a key enzyme of the cholinergic nervous system); Todarodes pacificus, Berryteuthis magister [Rozengart 2017]
- physiological function (background activity of BChE in the bladder might be sufficient to compensate for partial inhibition of AChE (EC 3.1.1.7), in contrast to skeletal muscle. Functional role of BChE might be different in the urinary bladder of rat and human); Homo sapiens [Petrov 2018]
- physiological function (butyrylcholinesterase (BChE) is mainly present in plasma and generally hydrolyzes butyrylthiocholine at a higher rate than acetylthiocholine but unlike acetylcholinesterase (AChE, EC 3.1.1.7), it is not inhibited by high concentrations of substrate. In cattle, 90% of cholinesterase enzyme activity is represented by AChE in erythrocytes with very low plasma BChE values); Bos taurus [Ferre 2018]
- physiological function (butyrylcholinesterase is a serine hydrolase loosely related to the mammalian cholinergic system. It shows a nearly ubiquitous distribution among tissues and is abundant in plasma. In plasma, BChE protects the neurotransmitter function of its sister enzyme acetylcholinesterase (AChE, EC 3.1.1.7) by neutralizing toxins (including neuroactive pesticides, drugs, and a few other chemicals like food additives) before they reach AChE, while in the central nervous system as well as at the neuromuscular junction it serves as a backup to AChE by breaking down acetylcholine that has diffused out of the synaptic cleft); Equus caballus [Terali 2018]
- physiological function (human butyrylcholinesterase (HuBChE) is an efficient bioscavenger of organophosphorus nerve agents); Homo sapiens [Lockridge 2018]
- physiological function (low paraoxonase-1 catalytic efficiency and low plasma PON1 activity in human are associated with BuChE inhibition among organophosphate-exposed agricultural pesticide handlers); Homo sapiens [Hofmann 2009]
- physiological function (the enzyme is thought to be primarily responsible for detoxification reactions in the serum, liver, lungs, and intestinal mucosa); Equus caballus [Fogle 2016]
- physiological function (the majority of Dugesia japonica cholinesterase (DjChE) activity departs from conventional AChE and BChE classifications); Dugesia japonica [Hagstrom 2017]

Expression:
- down-regulated (hypoxanthine, at 0.01 mM reduces enzyme activity in the serum of 60-day-old rats while trolox and allopurinol, but not ascorbic acid, are able to prevent this reduction in activity); Rattus norvegicus [Wamser 2013]
- down-regulated (reductions in the activity of cholinesterase occur in acute infection by Trypanosoma evansi in rats); Rattus norvegicus [Wolkmer 2010]
- up-regulated (senescence-accelerated mouse-prone/8 mice show double BuChE activity in brain); Mus musculus [Fernandez-Gomez 2010]
- up-regulated (type 2 diabetics with or without metabolic syndrome have significantly higher activity of butyrylcholinesterase than control group); Homo sapiens [Umar 2010]

Localisation:
- distribution between crude cell wall fraction and supernatant fraction; Solanum melongena [Fluck 1975]
- cytoplasm; Homo sapiens [Yang 2017]
- extracellular; Homo sapiens, Rattus norvegicus, Equus caballus, Sus scrofa [Ngamelue 2007, Walsh 2007, Piazzi 2007, Boopathy 2007, Bajgar 2007, Chiou 2007, Rozengart 2007, Kamal 2007, Bartling 2007, Zdrazilova 2006, Chiou 2008, Yuecel 2008, Grigoryan 2008a, Masson 2008, Massoulie 2008, Calic 2008, Jun 2008, Grigoryan 2008b, Rizzo 2009, Loizzo 2008, Belluti 2008, Jia 2008, Ahmed 2008, Al-Aboudi 2008, Darvesh 2008]
- extracellular; further papers [Carolan 2008, Saxena 2008, Kolarich 2008, Worek 2008, Orhan 2008c, Lockridge 2018, Lee 2018]
- extracellular (in blood serum); Homo sapiens [Montenegro 2008]
- extracellular (serum); Mus musculus [Anglister 2008]
- extracellular (serum enzyme); Homo sapiens [Podoly 2008]
- membrane; Homo sapiens, Rattus norvegicus [Dave 2000]
- microsome; Rattus norvegicus, Mytilus edulis [Wheeler 1972, Brown 2003]
- mitochondrion; Mytilus edulis [Brown 2003]
- neuromuscular junction; Equus caballus [Terali 2018]
- periplasm; Pseudomonas aeruginosa [Garber 1980]
- plasma membrane (50% of brain enzyme is membrane-bound); Gallus gallus [Treskatis 1992]
- soluble; Rattus norvegicus, Homo sapiens [Dave 2000, Massoulie 2008]
- soluble (post-mitochondrial supernatant); Pseudopleuronectes yokohamae [Jung 2007]

References:
[Wheeler 1972] Wheeler, G.E.; Coleman, R.; Finean, J.B. Cholinesterase activities in subcellular fractions of rat liver. Association of acetylcholinesterase with the surface membrane and other properties of the enzyme (1972), Biochim. Biophys. Acta, 255, 917-930.
[Riov 1973] Riov, J.; Jaffe, M.J. Cholinesterases from plant tissues (1973), Plant Physiol., 51, 520-528.
[Fluck 1975] Fluck, R.A.; Jaffe, M.J. Cholinesterase from plant tissues. VI. Preliminary characterization of the enzyme from Solanum melongena L. and Zea mays L. (1975), Biochim. Biophys. Acta, 410, 130-134.
[Lockridge 1978] Lockridge, O.; La Du, B.N. Comparison of atypical and usual human serum cholinesterase (1978), J. Biol. Chem., 253, 361-366.
[Treskatis 1992] Treskatis, S.; Ebert, C.; Layer, P.G. Butyrylcholinesterase from chicken brain is smaller than that from serum: its purification, glycosylation, and membrane association (1992), J. Neurochem., 58, 2236-2247.
[Khattab 1993] Khattab, A.D.; Walker, C.H.; Mackness M.I.; Saphir, P.W. Purification and immunological characterization of pigeon serum butyrylcholinesterase (1993), Biochem. Pharmacol., 45, 991-998.
[Weingand-Ziade 2001] Weingand-Ziade, A.; Ribes, F.; Renault, F.; Masson, P. Pressure- and heat-induced inactivation of butyrylcholinesterase: evidence for multiple intermediates and the remnant inactivation process (2001), Biochem. J., 356, 487-493.
[Zhukovskii 2003] Zhukovskii, Y.G. On establishment of individuality of the cholinesterase enzyme in the studied preparation (2003), J. Evol. Biochem. Physiol., 39, 281-290.
[Brown 2003] Brown, M.; Davies, I.M.; Moffat, C.F.; Redshaw, J.; Craft, J.A. Characterization of choline esterases and their tissue and subcellular distribution in mussel (Mytilus edulis) (2003), Mar. Environ. Res., 57, 155-169.
[Yildiz 2004] Yildiz, O.; Bodur, E.; Cokugras, A.N.; Ozer, N. Partial purification and characterization of soluble isoform of butyrylcholinesterase from rat intestine (2004), Protein J., 23, 143-151.
[Dave 2000] Dave, K.R.; Syal, A.R.; Katyare, S.S. Tissue cholinesterases. A comparative study of their kinetic properties (2000), Z. Naturforsch. C, 55, 100-108.
[Garber 1980] Garber, N.; Nachshon, I. Localization of cholinesterase in Pseudomonas aeruginosa strain K (1980), J. Gen. Microbiol., 117, 279-283.
[Ngamelue 2007] Ngamelue, M.N.; Homma, K.; Lockridge, O.; Asojo, O.A. Crystallization and X-ray structure of full-length recombinant human butyrylcholinesterase (2007), Acta Crystallogr. Sect. F, 63, 723-727.
[Walsh 2007] Walsh, R.; Martin, E.; Darvesh, S. A versatile equation to describe reversible enzyme inhibition and activation kinetics: modeling beta-galactosidase and butyrylcholinesterase (2007), Biochim. Biophys. Acta, 1770, 733-746.
[Montenegro 2008] Montenegro, M.F.; Moral-Naranjo, M.T.; de la Cadena, M.P.; Campoy, F.J.; Munoz-Delgado, E.; Vidal, C.J. Human butyrylcholinesterase components differ in aryl acylamidase activity (2008), Biol. Chem., 389, 425-432.
[Piazzi 2007] Piazzi, L.; Belluti, F.; Bisi, A.; Gobbi, S.; Rizzo, S.; Bartolini, M.; Andrisano, V.; Recanatini, M.; Rampa, A. Cholinesterase inhibitors: SAR and enzyme inhibitory activity of 3-[omega-(benzylmethylamino)alkoxy]xanthen-9-ones (2007), Bioorg. Med. Chem., 15, 575-585.
[Boopathy 2007] Boopathy, R.; Rajesh, R.V.; Darvesh, S.; Layer, P.G. Human serum cholinesterase from liver pathological samples exhibit highly elevated aryl acylamidase activity (2007), Clin. Chim. Acta, 380, 151-156.
[Rault 2007] Rault, M.; Mazzia, C.; Capowiez, Y. Tissue distribution and characterization of cholinesterase activity in six earthworm species (2007), Comp. Biochem. Physiol. B, 147B, 340-346.
[Caselli 2006a] Caselli, F.; Gastaldi, L.; Gambi, N.; Fabbri, E. In vitro characterization of cholinesterases in the earthworm Eisenia andrei (2006), Comp. Biochem. Physiol. C, 143, 416-421.
[Caselli 2006b] Caselli, F.; Gastaldi, L.; Gambi, N.; Fabbri, E. In vitro characterization of cholinesterases in the earthworm Eisenia andrei (2006), Comp. Biochem. Physiol. C, 143C, 416-421.
[Bajgar 2007] Bajgar, J.; Bartosova, L.; Kuca, K.; Jun, D.; Fusek, J. Changes of cholinesterase activities in the rat blood and brain after sarin intoxication pretreated with butyrylcholinesterase (2007), Drug Chem. Toxicol., 30, 351-359.
[Chiou 2007] Chiou, S.Y.; Wu, Y.G.; Lin, Y.F.; Lin, L.Y.; Lin, G. Substrate activation of butyrylcholinesterase and substrate inhibition of acetylcholinesterase by 3,3-dimethylbutyl-N-n-butylcarbamate and 2-trimethylsilyl-ethyl-N-n-butylcarbamate (2007), J. Biochem. Mol. Toxicol., 21, 24-31.
[Rozengart 2007] Rozengart, E.V.; Basova, N.E.; Suvorov, A.A. How thionphosphonates inhibit activity of different cholinesterases (2007), J. Evol. Biochem. Physiol., 43, 164-173.
[Jung 2007] Jung, J.H.; Addison, R.F.; Shim, W.J. Characterization of cholinesterases in marbled sole, Limanda yokohamae, and their inhibition in vitro by the fungicide iprobenfos (2007), Mar. Environ. Res., 63, 471-478.
[Kamal 2007] Kamal, M.A.; Klein, P.; Luo, W.; Li, Y.; Holloway, H.W.; Tweedie, D.; Greig, N.H. Kinetics of human serum butyrylcholinesterase inhibition by a novel experimental alzheimer therapeutic, dihydrobenzodioxepine cymserine (2007), Neurochem. Res., 33, 745-753.
[Bartling 2007] Bartling, A.; Worek, F.; Szinicz, L.; Thiermann, H. Enzyme-kinetic investigation of different sarin analogues reacting with human acetylcholinesterase and butyrylcholinesterase (2007), Toxicology, 233, 166-172.
[Zdrazilova 2006] Zdrazilova, P.; Stepankova, S.; Komersova, A.; Vranova, M.; Komers, K.; Cegan, A. Kinetics of 13 new cholinesterase inhibitors (2006), Z. Naturforsch. C, 61, 611-617.
[Chiou 2008] Chiou, S.Y.; Wu, Y.G.; Lin, G. Activation mechanisms of butyrylcholinesterase by 2,4,6-trinitrotoluene, 3,3-dimethylbutyl-N-n-butylcarbamate, and 2-trimethylsilyl-ethyl-N-n-butylcarbamate (2008), Appl. Biochem. Biotechnol., 150, 337-344.
[Yuecel 2008] Yuecel, Y.Y.; Tacal, O.; Ozer, I. Comparative effects of cationic triarylmethane, phenoxazine and phenothiazine dyes on horse serum butyrylcholinesterase (2008), Arch. Biochem. Biophys., 478, 201-205.
[Grigoryan 2008a] Grigoryan, H.; Halebyan, G.; Lefebvre, B.; Brasme, B.; Masson, P. Mechanism of hydrolysis of dicholine esters with long polymethylene chain by human butyrylcholinesterase (2008), Biochim. Biophys. Acta, 1784, 1818-1824.
[Masson 2008] Masson, P.; Nachon, F.; Broomfield, C.A.; Lenz, D.E.; Verdier, L.; Schopfer, L.M.; Lockridge, O. A collaborative endeavor to design cholinesterase-based catalytic scavengers against toxic organophosphorus esters (2008), Chem. Biol. Interact., 175, 273-280.
[Massoulie 2008] Massoulie, J.; Perrier, N.; Noureddine, H.; Liang, D.; Bon, S. Old and new questions about cholinesterases (2008), Chem. Biol. Interact., 175, 30-44.
[Calic 2008] Calic, M.; Bosak, A.; Kuca, K.; Kovarik, Z. Interactions of butane, but-2-ene or xylene-like linked bispyridinium para-aldoximes with native and tabun-inhibited human cholinesterases (2008), Chem. Biol. Interact., 175, 305-308.
[Jun 2008] Jun, D.; Musilova, L.; Kuca, K.; Kassa, J.; Bajgar, J. Potency of several oximes to reactivate human acetylcholinesterase and butyrylcholinesterase inhibited by paraoxon in vitro (2008), Chem. Biol. Interact., 175, 421-424.
[Anglister 2008] Anglister, L.; Etlin, A.; Finkel, E.; Durrant, A.R.; Lev-Tov, A. Cholinesterases in development and disease (2008), Chem. Biol. Interact., 175, 92-100.
[Grigoryan 2008b] Grigoryan, H.A.; Hambardzumyan, A.A.; Mkrtchyan, M.V.; Topuzyan, V.O.; Halebyan, G.P.; Asatryan, R.S. alpha,beta -Dehydrophenylalanine choline esters, a new class of reversible inhibitors of human acetylcholinesterase and butyrylcholinesterase (2008), Chem. -Biol. Interact., 171, 108-116.
[Rizzo 2009] Rizzo, S.; Cavalli, A.; Ceccarini, L.; Bartolini, M.; Belluti, F.; Bisi, A.; Andrisano, V.; Recanatini, M.; Rampa, A. Structure-activity relationships and binding mode in the human acetylcholinesterase active site of pseudo-irreversible inhibitors related to xanthostigmine (2009), ChemMedChem, 4, 670-679.
[Loizzo 2008] Loizzo, M.R.; Tundis, R.; Menichini, F.; Menichini, F. Natural products and their derivatives as cholinesterase inhibitors in the treatment of neurodegenerative disorders: an update (2008), Curr. Med. Chem., 15, 1209-1228.
[Belluti 2008] Belluti, F.; Piazzi, L.; Bisi, A.; Gobbi, S.; Bartolini, M.; Cavalli, A.; Valenti, P.; Rampa, A. Design, synthesis, and evaluation of benzophenone derivatives as novel acetylcholinesterase inhibitors (2008), Eur. J. Med. Chem., 44, 1341-1348.
[Jia 2008] Jia, P.; Sheng, R.; Zhang, J.; Fang, L.; He, Q.; Yang, B.; Hu, Y. Design, synthesis and evaluation of galanthamine derivatives as acetylcholinesterase inhibitors (2008), Eur. J. Med. Chem., 44, 772-784.
[Ahmed 2008] Ahmed, M.; Batista, J.; Rocha, T.; Mazzanti, C.M.; Hassan, W.; Morsch, V.M.; Loro, V.L.; Thome, G.; Schetinger, M.R. Comparative study of the inhibitory effect of antidepressants on cholinesterase activity in Bungarus sindanus (krait) venom, human serum and rat striatum (2008), J. Enzyme Inhib. Med. Chem., 23, 912-917.
[Al-Aboudi 2008] Al-Aboudi, A.; Odeh, H.; Khalid, A.; Naz, Q.; Choudhary, M.I. Butyrylcholinesterase inhibitory activity of testosterone and some of its metabolites (2008), J. Enzyme Inhib. Med. Chem., 24, 553-558.
[Rozengart 2008] Rozengart, E.V.; Basova, N.E. Thiosubstrates of cholinesterases of different origin (2008), J. Evol. Biochem. Physiol., 44, 12-23.
[Darvesh 2008] Darvesh, S.; Darvesh, K.V.; McDonald, R.S.; Mataija, D.; Walsh, R.; Mothana, S.; Lockridge, O.; Martin, E. Carbamates with differential mechanism of inhibition toward acetylcholinesterase and butyrylcholinesterase (2008), J. Med. Chem., 51, 4200-4212.
[Carolan 2008] Carolan, C.G.; Dillon, G.P.; Gaynor, J.M.; Reidy, S.; Ryder, S.A.; Khan, D.; Marquez, J.F.; Gilmer, J.F. Isosorbide-2-carbamate esters: potent and selective butyrylcholinesterase inhibitors (2008), J. Med. Chem., 51, 6400-6409.
[Podoly 2008] Podoly, E.; Bruck, T.; Diamant, S.; Melamed-Book, N.; Weiss, A.; Huang, Y.; Livnah, O.; Langermann, S.; Wilgus, H.; Soreq, H. Human recombinant butyrylcholinesterase purified from the milk of transgenic goats interacts with beta-amyloid fibrils and suppresses their formation in vitro (2008), Neurodegener. Dis., 5, 232-236.
[Saxena 2008] Saxena, A.; Luo, C.; Doctor, B.P. Developing procedures for the large-scale purification of human serum butyrylcholinesterase (2008), Protein Expr. Purif., 61, 191-196.
[Kolarich 2008] Kolarich, D.; Weber, A.; Pabst, M.; Stadlmann, J.; Teschner, W.; Ehrlich, H.; Schwarz, H.P.; Altmann, F. Glycoproteomic characterization of butyrylcholinesterase from human plasma (2008), Proteomics, 8, 254-263.
[Worek 2008] Worek, F.; Aurbek, N.; Wetherell, J.; Pearce, P.; Mann, T.; Thiermann, H. Inhibition, reactivation and aging kinetics of highly toxic organophosphorus compounds: Pig versus minipig acetylcholinesterase (2008), Toxicology, 244, 35-41.
[Orhan 2008c] Orhan, I.; Kartal, M.; Kan, Y.; Sener, B. Activity of essential oils and individual components against acetyl- and butyrylcholinesterase (2008), Z. Naturforsch. C, 63, 547-553.
[Hofmann 2009] Hofmann, J.; Keifer, M.; Furlong, C.; De Roos, A.; Farin, F.; Fenske, R.; van Belle, G.; Checkoway, H. Serum cholinesterase inhibition in relation to paraoxonase-1 (PON1) status among organophosphate-Exposed agricultural pesticide handlers (2009), Environ. Health Perspect., 117, 1402-1408.
[Umar 2010] Umar, R.; Hassan, S.; Ndukwe, O. Butyrylcholinesterase activity in Nigerian type 2 diabetics with and without metabolic syndrome (2010), Afr. J. Biotechnol., 9, 4110-4113.
[Chuiko 2011] Chuiko, G.; Lapkina, L.; Podgornaya, V. Substrate-inhibitory analysis of the cholinesterase in the freshwater oligochaete Lumbriculus variegatus (O.F. Mueller, 1773; Lumbriculidae, Oligochaeta) (2011), Biochem. Syst. Ecol., 39, 169-174.
[Darvesh 2010] Darvesh, S.; Reid, G.; Martin, E. Biochemical and histochemical comparison of cholinesterases in normal and Alzheimer brain tissues (2010), Curr. Alzheimer Res., 7, 386-400.
[Wolkmer 2010] Wolkmer, P.; Lopes, S.T.; Franciscato, C.; da Silva, A.S.; Traesel, C.K.; Siqueira, L.C.; Pereira, M.E.; Monteiro, S.G.; Mazzanti, C.M. Trypanosoma evansi: cholinesterase activity in acutely infected Wistar rats (2010), Exp. Parasitol., 125, 251-255.
[Fernandez-Gomez 2010] Fernandez-Gomez, F.; Munoz-Delgado, E.; Montenegro, M.; Campoy, F.; Vidal, C.; Jordan, J. Cholinesterase activity in brain of senescence-accelerated-resistant mouse SAMR1 and its variation in brain of senescence-accelerated-prone mouse SAMP8 (2010), J. Neurosci. Res., 88, 155-166.
[Wamser 2013] Wamser, M.N.; Leite, E.F.; Ferreira, V.V.; Delwing-de Lima, D.; da Cruz, J.G.; Wyse, A.T.; Delwing-Dal Magro, D. Effect of hypoxanthine, antioxidants and allopurinol on cholinesterase activities in rats (2013), J. Neural Transm., 120, 1359-1367.
[Meirer 2016] Meirer, K.; Glatzel, D.; Kretschmer, S.; Wittmann, S.K.; Hartmann, M.; Bloecher, R.; Angioni, C.; Geisslinger, G.; Steinhilber, D.; Hofmann, B.; Fuerst, R.; Proschak, E. Design, synthesis and cellular characterization of a dual inhibitor of 5-lipoxygenase and soluble epoxide hydrolase (2016), Molecules, 22, 45.
[Saxena 2018] Saxena, A.; Belinskaya, T.; Schopfer, L.M.; Lockridge, O. Characterization of butyrylcholinesterase from porcine milk (2018), Arch. Biochem. Biophys., 652, 38-49 .
[Hagstrom 2017] Hagstrom, D.; Hirokawa, H.; Zhang, L.; Radic, Z.; Taylor, P.; Collins, E.S. Planarian cholinesterase in vitro characterization of an evolutionarily ancient enzyme to study organophosphorus pesticide toxicity and reactivation (2017), Arch. Toxicol., 91, 2837-2847 .
[Hagstrom 2018] Hagstrom, D.; Zhang, S.; Ho, A.; Tsai, E.S.; Radic, Z.; Jahromi, A.; Kaj, K.J.; He, Y.; Taylor, P.; Collins, E.S. Planarian cholinesterase molecular and functional characterization of an evolutionarily ancient enzyme to study organophosphorus pesticide toxicity (2018), Arch. Toxicol., 92, 1161-1176 .
[Alkanaimsh 2019] Alkanaimsh, S.; Corbin, J.; Kailemia, M.; Karuppanan, K.; Rodriguez, R.; Lebrilla, C.; McDonald, K.; Nandi, S. Purification and site-specific N-glycosylation analysis of human recombinant butyrylcholinesterase from Nicotiana benthamiana (2019), Biochem. Eng. J., 142, 58-67 .
[Fogle 2016] Fogle, E.J.; Marlier, J.F.; Stillman, A.; Gao, X.; Rao, Y.; Robins, L.I. An investigation into the butyrylcholinesterase-catalyzed hydrolysis of formylthiocholine using heavy atom kinetic isotope effects (2016), Bioorg. Chem., 65, 57-60 .
[Liu 2017] Liu, Z.; Fang, L.; Zhang, H.; Gou, S.; Chen, L. Design, synthesis and biological evaluation of multifunctional tacrine-curcumin hybrids as new cholinesterase inhibitors with metal ions-chelating and neuroprotective property (2017), Bioorg. Med. Chem., 25, 2387-2398 .
[Corbin 2018] Corbin, J.M.; Kailemia, M.J.; Cadieux, C.L.; Alkanaimsh, S.; Karuppanan, K.; Rodriguez, R.L.; Lebrilla, C.B.; Cerasoli, D.M.; McDonald, K.A.; Nandi, S. Purification, characterization, and N-glycosylation of recombinant butyrylcholinesterase from transgenic rice cell suspension cultures (2018), Biotechnol. Bioeng., 115, 1301-1310 .
[Rodriguez-Fuentes 2016] Rodriguez-Fuentes, G.; Marin-Lopez, V.; Hernandez-Marquez, E. Cholinesterases in Gambusia yucatana biochemical characterization and its relationship with sex and total length (2016), Bull. Environ. Contam. Toxicol., 97, 776-780 .
[Dafferner 2017] Dafferner, A.J.; Lushchekina, S.; Masson, P.; Xiao, G.; Schopfer, L.M.; Lockridge, O. Characterization of butyrylcholinesterase in bovine serum (2017), Chem. Biol. Interact., 266, 17-27 .
[Kim 2018] Kim, K.; Yao, J.; Jin, Z.; Zheng, F.; Zhan, C.G. Kinetic characterization of cholinesterases and a therapeutically valuable cocaine hydrolase for their catalytic activities against heroin and its metabolite 6-monoacetylmorphine (2018), Chem. Biol. Interact., 293, 107-114 .
[Yang 2017] Yang, S.H.; Sun, Q.; Xiong, H.; Liu, S.Y.; Moosavi, B.; Yang, W.C.; Yang, G.F. Discovery of a butyrylcholinesterase-specific probe via a structure-based design strategy (2017), Chem. Commun. (Camb.), 53, 3952-3955 .
[Mennillo 2017] Mennillo, E.; Casu, V.; Tardelli, F.; De Marchi, L.; Freitas, R.; Pretti, C. Suitability of cholinesterase of polychaete Diopatra neapolitana as biomarker of exposure to pesticides In vitro characterization (2017), Comp. Biochem. Physiol. C, 191, 152-159 .
[Altaf 2018] Altaf, A.A.; Hamayun, M.; Lal, B.; Tahir, M.N.; Holder, A.A.; Badshah, A.; Crans, D.C. Ferrocene-based anilides synthesis, structural characterization and inhibition of butyrylcholinesterase (2018), Dalton Trans., 47, 11769-11781 .
[Lockridge 2018] Lockridge, O.; David, E.; Schopfer, L.M.; Masson, P.; Brazzolotto, X.; Nachon, F. Purification of recombinant human butyrylcholinesterase on Hupresin? (2018), J. Chromatogr. B, 1102-1103, 109-115 .
[Lee 2018] Lee, J.Y. Comparison of efficiency of purification (from human plasma) of a nerve agent adduct of butyrylcholinesterase between the affinity gel method and immunomagnetic separation (2018), J. Chromatogr. Sci., 56, 248-253 .
[Ferre 2018] Ferre, D.M.; Lentini, V.R.; Romano, R.R.; Luduena, H.R.; Jotallan, P.J.; Gorla, N.B.M. Reference values for acetyl and butyrylcholinesterases in cattle under actual management conditions, hepatic and renal function by application of chlorpyrifos (2018), J. Environ. Sci. Health B, 53, 191-198 .
[Terali 2018] Terali, K.; Dalmizrak, O.; Hoti, Q.; Ozer, N. Evaluation of the inhibitory effect of abamectin on mammalian butyrylcholinesterase enzyme kinetic and molecular docking studies (2018), J. Environ. Sci. Health B, 8, 1-6 .
[Rozengart 2017] Rozengart, E.; Yagodina, O.; Basova, N.; Saakov, V. Substrate-inhibitor specificity of cholinesterase and monoamine oxydase from optic ganglia of the pacific squid Todarodes pacificus and commander squid Berryteuthis magister (2017), J. Evol. Biochem. Physiol., 53, 111-122 .
[Petrov 2018] Petrov, K.A.; Kharlamova, A.D.; Lenina, O.A.; Nurtdinov, A.R.; Sitdykova, M.E.; Ilyin, V.I.; Zueva, I.V.; Nikolsky, E.E. Specific inhibition of acetylcholinesterase as an approach to decrease muscarinic side effects during myasthenia gravis treatment (2018), Sci. Rep., 8, 304 .